A KEGG ortholog group

Pathways
- Two-component system (map02020)

Name of this ortholog: potassium-transporting ATPase KdpC subunit
KEGG ortholog K01548
Symbol: kdpC

Genes in model organisms
- Escherichia coli K-12 MG1655: kdpC
- Mycobacterium tuberculosis H37Rv: kdpC
- Pseudomonas aeruginosa PAO1: kdpC
- Synechocystis sp. PCC 6803: kdpC

Cross-references
- COG: COG2156
- TC: 3.A.3.7

References
- Siebers A and Altendorf K. Characterization of the phosphorylated intermediate of the K+-translocating Kdp-ATPase from Escherichia coli. J Biol Chem 264:5831-8 (1989) PMID:2522440
